DLL4
Organism: Homo sapiens
Identifier: Q9NR61
Protein name: Delta-like protein 4

Regulation collected from pathway and interaction resources:
NOTCH1 (Neurogenic locus notch homolog protein 1) acts on DLL4 [CellCall, Cui2007, HINT, HPRD, Ramilowski2015, SPIKE, Wang, Wojtowicz2020; PMID 25766473, 10837024, 11739188, 16713569]
NOTCH4 (Neurogenic locus notch homolog protein 4) acts on DLL4 [CellCall, Cui2007, HPMR, HPRD, NetPath, Ramilowski2015, SPIKE, Wang; PMID 16219802, 12814948]
MIB1 (E3 ubiquitin-protein ligase MIB1) activates DLL4 [KEGG-MEDICUS, SIGNOR; PMID 16140393]
NOTCH2 (Neurogenic locus notch homolog protein 2) acts on DLL4 [CellCall, Ramilowski2015; PMID 10837024]
NOTCH3 (Neurogenic locus notch homolog protein 3) acts on DLL4 [CellCall, Ramilowski2015; PMID 10837024]
SYNJ2BP (Synaptojanin-2-binding protein) activates DLL4 [LMPID, SignaLink3; PMID 24025447]
Signalling regulators without a cited paper, each activates DLL4: MIB2, NEURL1, NEURL1B [KEGG-MEDICUS]; VEGFA [Wang]
FOXC2 (Forkhead box protein C2) induces transcription of DLL4 [ExTRI, GEREDB, NTNU.Curated; PMID 16678147, 18545664, 20238301, 20959466]
FOXC1 (Forkhead box protein C1) induces transcription of DLL4 [ExTRI, GEREDB, NTNU.Curated; PMID 16678147, 18545664, 20238301]
ASCL1 (Achaete-scute homolog 1) induces transcription of DLL4 [Pavlidis2021, ReMap, DoRothEA confidence D; PMID 19191219, 24257627]
FOXN4 (Forkhead box protein N4) induces transcription of DLL4 [GEREDB, Pavlidis2021; PMID 17728344, 24257627]
RBPJ (Recombining binding protein suppressor of hairless) induces transcription of DLL4 [NTNU.Curated, TFactS, DoRothEA confidence D; PMID 12814948, 23818617]
NFE2L2 (Nuclear factor erythroid 2-related factor 2) represses transcription of DLL4 [ExTRI, NTNU.Curated; PMID 24062466]
NOTCH1 (Neurogenic locus notch homolog protein 1) induces transcription of DLL4 [GOA; PMID 14701881]
SIRT1 (NAD-dependent protein deacetylase sirtuin-1) represses transcription of DLL4 [TRRUST; PMID 20631301]
SOX18 (Transcription factor SOX-18) induces transcription of DLL4 [ExTRI, NTNU.Curated; PMID 23818617]
SOX7 (Transcription factor SOX-7) induces transcription of DLL4 [NTNU.Curated; PMID 23818617]
Transcription factors without a cited paper, each induces transcription of DLL4: ESR1, ESR2 [KEGG-MEDICUS]
hsa-miR-30c targets the mRNA of DLL4 [miRTarBase; PMID 23086751, 33861889]
hsa-miR-182-5p targets the mRNA of DLL4 [miRTarBase; PMID 31996265]
hsa-miR-30b-5p targets the mRNA of DLL4 [miRTarBase; PMID 23086751]

Intercellular roles and location: adhesion, cell adhesion, cell surface, cell surface ligand, extracellular, intracellular, ligand, plasma membrane, plasma membrane transmembrane, transmembrane, transmembrane predicted
SIGNOR pathways: NOTCH Signaling
NetPath pathways: Notch
SignaLink pathways: Notch